Left side:
- N-(hexanoyl)sphing-4-enine: CHEBI:63867; formula C24H47NO3, charge 0; SMILES CCCCCCCCCCCCC/C=C/[C@@H](O)[C@H](CO)NC(=O)CCCCC
- O2 [dioxygen]: CHEBI:15379; formula O2, charge 0; SMILES O=O
- 2 x Fe(II)-[cytochrome b5]: GENERIC:10438; reactive part Fe(2+) (CHEBI:29033)
- 2 x H(+) [hydron]: CHEBI:15378; formula H, charge 1; SMILES [H+]
Right side:
- N-hexanoyl-sphinga-4E,14Z-dienine: CHEBI:149631; formula C24H45NO3, charge 0; SMILES CCC/C=C\CCCCCCCC/C=C/[C@@H](O)[C@H](CO)NC(=O)CCCCC
- 2 x Fe(III)-[cytochrome b5]: GENERIC:10439; reactive part Fe(3+) (CHEBI:29034)
- 2 x H2O [water]: CHEBI:15377; formula H2O, charge 0; SMILES O
Reaction SMILES (left to right): CCCCCCCCCCCCC/C=C/[C@@H](O)[C@H](CO)NC(=O)CCCCC.[Fe+2].[Fe+2].O=O.[H+].[H+]>>CCC/C=C\CCCCCCCC/C=C/[C@@H](O)[C@H](CO)NC(=O)CCCCC.[Fe+3].[Fe+3].[H]O[H].[H]O[H]
Status: approved, chemically balanced.

Enzymes curated in Swiss-Prot (4 proteins, 4 organisms):
- Homo sapiens (Human): FADS3, Fatty acid desaturase 3 (Q9Y5Q0; physiological direction left-to-right; experimental; PMID:31916624, PMID:37209771)
- Bos taurus (Bovine): FADS3, Fatty acid desaturase 3 (A4IFP3; physiological direction left-to-right; by similarity)
- Mus musculus (Mouse): Fads3, Fatty acid desaturase 3 (Q9JJE7; physiological direction left-to-right; by similarity)
- Rattus norvegicus (Rat): Fads3, Fatty acid desaturase 3 (Q8K1P9; physiological direction left-to-right; by similarity)

Literature: PMID:31916624, PMID:31862735, PMID:37209771

These participants make up RHEA:63940: N-(hexanoyl)sphing-4-enine + 2 Fe(II)-[cytochrome b5] + O2 + 2 H(+) = N-hexanoyl-sphinga-4E,14Z-dienine + 2 Fe(III)-[cytochrome b5] + 2 H2O
Specific form of: an N-acylsphing-4-enine + 2 Fe(II)-[cytochrome b5] + O2 + 2 H(+) = an N-acyl-sphinga-4E,14Z-dienine + 2 Fe(III)-[cytochrome b5] + 2 H2O (RHEA:63928)
